Scheme of the biochemical pathways leading to carotenoids and other terpenoids
Plastids of Marine Phytoplankton Produce Bioactive Pigments and Lipids. Parisa Heydarizadeh, et al. Mar Drugs. 2013 Sep;11(9):3425-3471. PMC3806458, Figure 1

Scheme of the biochemical pathways leading to carotenoids and other terpenoids. The DOXP/MEP pathway produces the isoprenoid precursors DMAPP and IPP, that are required for the production of carotenoids and other chloroplast-produced terpenoids. Some of the intermediates of the DOXP/MEP pathway can be exported to the cytoplasm and used in the mevalonate pathway of terpenoid synthesis. The cytoplasmic mevalonate pathway does not provide IPP to the chloroplastic DOPX/MEP pathway neither in chloroplast nor in chromoplasts []. In contrast, the chloroplastic pathway delivers IPP to the cytoplasmic pathway, allowing the incorporation of photosynthetically fixed C into sterols []. Dashed arrows indicate the Asta biosynthetic pathway from β-carotene.

Possible Homo sapiens genes, matched automatically to the figure's text: IDS, KLHL27, C5
